Organism: Homo sapiens
Source: scConnect, family

Members (3):
1. NUCB1, RASGRP1, S100A11

Category: EF-hand domain containing proteins